Efhd2 (MGI:MGI:106504)
GO-CAM causal activity model. Organism: Mus musculus.

Annotated activities:
- Efhd2 has calcium ion binding [PMID 18346207]
- Efhd2 has protein binding; input Mapt; occurs in brain [PMID 18346207]
- Efhd2 has protein binding; input Rabl2; occurs in testis [PMID 23055941]
- Efhd2 has protein binding; input Hspa8; occurs in brain [PMID 18346207]